# Slc5a5 (solute carrier family 5 member 5)

Organism: Rattus norvegicus
Source: PhosphoSitePlus regulatory sites

Modified sites with a known effect (4):
- S43 phosphorylation: LARGGQRsADDFFTG | function: activity, induced | PMID 17913707
- T49 phosphorylation: RSADDFFtGGRQLAA | domain SSF | function: protein conformation | PMID 17913707
- T577 phosphorylation: APKEDTAtLEESLVK | function: activity, induced; protein stabilization | PMID 17913707
- S581 phosphorylation: DTATLEEsLVKGPED | function: activity, induced | PMID 17913707

Protein type: Membrane protein, integral; Membrane protein, multi-pass; Transporter; Transporter, SLC family
UniProt: Q63008
